Reactions and enzymes of one metabolic pathway
1. S-adenosyl-L-methionine + 5,7,3',4'-tetrahydroxy-3-methoxyflavone = S-adenosyl-L-homocysteine + 5,3',4'-trihydroxy-3,7-dimethoxyflavone
   enzyme: 3-methylquercetin 7-O-methyltransferase (EC 2.1.1.82)
   note: 3-methylquercitin 7-O-methyltransferase; natural substrates
   ids: KEGG R05323; MetaCyc 2.1.1.82-RXN; BRENDA BR43923
2. S-adenosyl-L-methionine + 5,3',4'-trihydroxy-3,7-dimethoxyflavone = S-adenosyl-L-homocysteine + 5,3'-dihydroxy-3,7,4'-trimethoxyflavone
   enzyme: 3,7-dimethylquercetin 4'-O-methyltransferase (EC 2.1.1.83)
   note: 3,7-dimethylquercitin 4'-O-methyltransferase; natural substrates
   ids: KEGG R03456; MetaCyc 2.1.1.83-RXN; BRENDA BR43924
3. S-adenosyl-L-methionine + 3,7,4'-trimethylquercetin = 3,7,3,4'-tetramethylquercetin + S-adenosyl-L-homocysteine + H+
   enzyme:  (EC 2.1.1)
   note: natural substrates
   ids: MetaCyc RXN-13838
4. S-adenosyl-L-methionine + 2'-hydroxy 3,7,4'-trimethylquercetin = 2'-hydroxy 3,7,3,4'-tetramethylquercetin + S-adenosyl-L-homocysteine + H+
   enzyme:  (EC 2.1.1)
   note: natural substrates
   ids: MetaCyc RXN-13841
5. S-adenosyl-L-methionine + 3,7,4'-trimethylquercetin 2'-O-beta-D-glucoside = 3,7,3,4'-tetramethylquercetin 2'-O-beta-D-glucoside + H+ + S-adenosyl-L-homocysteine
   enzyme:  (EC 2.1.1)
   note: natural substrates
   ids: MetaCyc RXN-13846
6. 3,7,4'-trimethylquercetin + dioxygen + NADPH + H+ = 2'-hydroxy 3,7,4'-trimethylquercetin + NADP+ + H2O
   enzyme:  (EC 1.14.13)
   note: natural substrates
   ids: MetaCyc RXN-13840
7. 3,7,4'-trimethylquercetin + 2-oxoglutarate + dioxygen = 3,7,4'-trimethylquercetagetin + succinate + CO2
   enzyme:  (EC 1.14.11)
   note: natural substrates
   ids: MetaCyc RXN-13844
8. UDP-alpha-D-glucose + 2'-hydroxy 3,7,4'-trimethylquercetin = 3,7,4'-trimethylquercetin 2'-O-beta-D-glucoside + UDP + H+
   enzyme:  (EC 2.4.1)
   note: natural substrates
   ids: MetaCyc RXN-13845
9. UDP-alpha-D-glucose + 2'-hydroxy 3,7,3,4'-tetramethylquercetin = 3,7,3,4'-tetramethylquercetin 2'-O-beta-D-glucoside + UDP + H+
   enzyme:  (EC 2.4.1)
   note: natural substrates
   ids: MetaCyc RXN-13876
Gene names in square brackets are Swiss-Prot proteins with that EC number.

Pathway: polymethylated quercetin glucoside biosynthesis I - quercetin series (Chrysosplenium) (MetaCyc pathway; reactions matched in BKMS-react)